Iron-sulfur cluster biosynthesis in Plasmodium berghei (strain Anka)

Class: Cofactor biosynthesis

Member: NifU-like scaffold protein, gene NifU, UniProt A0A509AKQ7
  Location: Plastid, apicoplast
  Function: Binds and transfers [4Fe-4S] iron-sulfur clusters to target proteins.
  Evidence for the pathway: by similarity
Member: Iron-sulfur cluster assembly protein SufA, gene SufA, UniProt A0A509ANY8
  Location: Plastid, apicoplast
  Function: Participates in the sulfur mobilization (SUF) pathway for iron-sulfur (Fe-S) cluster biogenesis. Involved in the pre-assembly of [4Fe-4S] clusters and their transfer to target proteins.
  Evidence for the pathway: curator inference
Member: Iron-sulfur cluster assembly protein SufC, gene SufC, UniProt A0A509AN56, EC 3.6.1.-
  ATP + H2O => ADP + phosphate + H(+) [RHEA:13065]
  Location: Plastid, apicoplast
  Evidence for the pathway: curator inference
Member: Iron-sulfur cluster assembly protein SufD, gene SufD, UniProt A0A509AQJ1
  Location: Plastid, apicoplast
  Function: Participates in the sulfur mobilization (SUF) pathway for iron-sulfur (Fe-S) cluster biogenesis. As part of a complex consisting of SufB-SufC(2)-SufD, involved in assembly of [4Fe-4S] clusters. Enhances the ATPase activity of SufC.
  Evidence for the pathway: curator inference
Member: Putative cysteine desulfuration protein SufE, gene SufE, UniProt A0A509AER3
  Location: Plastid, apicoplast
  Function: Participates in sulfur mobilization (SUF) pathway for iron-sulfur (Fe-S) cluster biogenesis (By similarity). Enhances cysteine desulfurase activity of SufS (By similarity). Probably functions as a sulfur acceptor for SufS (By similarity).
  Evidence for the pathway: curator inference
Member: Putative cysteine desulfurase PbSufS, gene SufS, UniProt A0A509AF62, EC 2.8.1.7
  (sulfur carrier)-H + L-cysteine => (sulfur carrier)-SH + L-alanine [RHEA:43892]
  Cofactors: pyridoxal 5'-phosphate
  Location: Plastid, apicoplast
  Function: Catalyzes sulfur activation and mobilization in sulfur mobilization (SUF) pathway for iron-sulfur (Fe-S) cluster biogenesis (By similarity). Active when in complex with a partner protein SufE (By similarity). Required for apicoplast maintenance (By similarity). Plays a role in the development of sporozoites in oocysts in mosquitoes (PubMed:28695709).
  Evidence for the pathway: curator inference
